iCHOv1_DG44: Transport, Mitochondrial (part 1 of 2)
Organism: Cricetulus griseus
248 reactions and 19 genes.
The model file names no subsystems; reactions are grouped by the subsystem or pathway that their identifiers have in BiGG, VMH, KEGG or MetaCyc, so a group may be only a fragment of its pathway.

reaction | equation | compartment | EC | gene rule | PMID
DNDPt55m: DCTP transport via ADP antiport | ADP [mitochondria] + DCTP [cytosol] -> ADP [cytosol] + DCTP [mitochondria] | several | - | - | -
DNDPt56m: DCTP transport via ATP antiport | ATP [mitochondria] + DCTP [cytosol] -> ATP [cytosol] + DCTP [mitochondria] | several | - | - | -
DNDPt57m: DGTP transport via ATP antiport | ATP [mitochondria] + DGTP [cytosol] -> ATP [cytosol] + DGTP [mitochondria] | several | - | - | -
DNDPt58m: DGTP transport via ADP antiport | ADP [mitochondria] + DGTP [cytosol] -> ADP [cytosol] + DGTP [mitochondria] | several | - | - | -
L_LACtm: L lactate transport  mitochondrial | H+ [cytosol] + L-Lactate [cytosol] <-> H+ [mitochondria] + L-Lactate [mitochondria] | several | - | Slc16a1 | -
PEFLIPm_cho: Phosphatidylethanolamine flippase | ATP [cytosol] + H2O [cytosol] + Phosphatidylethanolamine [cytosol] -> ADP [cytosol] + H+ [cytosol] + Phosphatidylethanolamine [mitochondria] + Phosphate [cytosol] | several | - | Atp8a2 or Atp10a or Atp8a1 | -
PE_CHOtm: Phosphatidylethanolamine scramblase | Phosphatidylethanolamine [cytosol] <-> Phosphatidylethanolamine [mitochondria] | several | - | - | -
PIt2m: Phosphate transporter  mitochondrial | H+ [cytosol] + Phosphate [cytosol] <-> H+ [mitochondria] + Phosphate [mitochondria] | several | - | Slc25a3 | -
PSFLIPm_cho: Phosphatidylserine flippase | ATP [cytosol] + H2O [cytosol] + Phosphatidylserine [cytosol] -> ADP [cytosol] + H+ [cytosol] + Phosphate [cytosol] + Phosphatidylserine [mitochondria] | several | - | Atp8a2 or Atp10a or Atp8a1 | -
PYRtm: Pyruvate transport by free diffusion, mitochondrial | Pyruvate [cytosol] <-> Pyruvate [mitochondria] | several | - | Mpc1 and Mpc2 | -
ACt2m: Acetate mitochondrial transport via proton symport | Acetate [cytosol] + H+ [cytosol] <-> Acetate [mitochondria] + H+ [mitochondria] | several | - | Slc16a1 | -
ATPtm: ADP/ATP transporter, mitochondrial | ADP [cytosol] + ATP [mitochondria] -> ADP [mitochondria] + ATP [cytosol] | several | 2.7.4.6 | Slc25a31 or Slc25a5 or Slc25a4 or Slc25a42 or LOC100761654 | -
BUTt2m: Butyrate mitochondrial transport via proton symport, reversible | Butyrate (n-C4:0) [cytosol] + H+ [cytosol] <-> Butyrate (n-C4:0) [mitochondria] + H+ [mitochondria] | several | - | Slc16a1 | -
CHSTEROLt1: Cholesterol intracellular transport | Chsterol c [lysosome] <-> Chsterol c [mitochondria] | several | - | Stard3 | -
CHSTEROLt2: Cholesterol intracellular transport | Chsterol c [endoplasmic reticulum] <-> Chsterol c [mitochondria] | several | - | - | -
CHSTEROLt3: Cholesterol intracellular transport | Chsterol c [cytosol] <-> Chsterol c [mitochondria] | several | - | - | -
CRNtim: L carnitine transport out of mitochondria via diffusion | L-Carnitine [mitochondria] -> L-Carnitine [cytosol] | several | - | Slc25a20 | -
r1008: Facilitated diffusion | C20:4 carnitine [peroxisome/glyoxysome] + L-Carnitine [cytosol] -> C20:4 carnitine [cytosol] + L-Carnitine [peroxisome/glyoxysome] | several | - | - | -
DCYTtm: Deoxycytidine facilated transport in mitochondria | Deoxycytidine [cytosol] <-> Deoxycytidine [mitochondria] | several | - | LOC100754792 | -
DNDPt1m: DATP transport via ADP antiport | ADP [mitochondria] + DATP [cytosol] -> ADP [cytosol] + DATP [mitochondria] | several | - | - | -
DNDPt2m: DATP transport via ATP antiport | ATP [mitochondria] + DATP [cytosol] -> ATP [cytosol] + DATP [mitochondria] | several | - | - | -
DNDPt42m: DUTP transport via ADP antiport | ADP [mitochondria] + DUTP [cytosol] -> ADP [cytosol] + DUTP [mitochondria] | several | - | - | -
DNDPt43m: DUTP transport via ATP antiport | ATP [mitochondria] + DUTP [cytosol] -> ATP [cytosol] + DUTP [mitochondria] | several | - | - | -
DNDPt44m: DTTP transport via ATP antiport | ATP [mitochondria] + DTTP [cytosol] -> ATP [cytosol] + DTTP [mitochondria] | several | - | - | -
DNDPt45m: DTTP transport via ADP antiport | ADP [mitochondria] + DTTP [cytosol] -> ADP [cytosol] + DTTP [mitochondria] | several | - | - | -
ACACt2m: Acetoacetate mitochondrial transport via H+ symport | Acetoacetate [cytosol] + H+ [cytosol] <-> Acetoacetate [mitochondria] + H+ [mitochondria] | several | - | Slc16a1 | -
ACETONEt2m: Acetone mitochondrial transport via proton symport | Acetone [cytosol] + H+ [cytosol] <-> Acetone [mitochondria] + H+ [mitochondria] | several | - | Slc16a1 | -
PCFLOPm_cho: Phosphatidylcholine flippase | ATP [cytosol] + H2O [cytosol] + Phosphatidylcholine [mitochondria] -> ADP [cytosol] + H+ [cytosol] + Phosphatidylcholine [cytosol] + Phosphate [cytosol] | several | - | Atp10a | -
PYRt2m: Pyruvate mitochondrial transport via proton symport | H+ [cytosol] + Pyruvate [cytosol] -> H+ [mitochondria] + Pyruvate [mitochondria] | several | - | Slc16a1 | -
ACRNtm: O acetylcarnintine transport into mitochondria via diffusion | O Acetylcarnitine [cytosol] -> O Acetylcarnitine [mitochondria] | several | - | Slc25a20 | -
4MOPt2im: 4-methyl-2-oxopentanoate mitochondrial transport  via proton symport | 4-Methyl-2-oxopentanoate [cytosol] + H+ [cytosol] <-> 4-Methyl-2-oxopentanoate [mitochondria] + H+ [mitochondria] | several | - | - | -
4MPTNLtm: 4-methylpentanal transport (mitochondria) | 4-Methylpentanal [cytosol] <-> 4-Methylpentanal [mitochondria] | several | - | - | -
r1468: Postulated transport reaction | Hexadecenoyl-CoA (n-C16:1CoA) [cytosol] <-> Hexadecenoyl-CoA (n-C16:1CoA) [mitochondria] | several | - | - | -
10FTHF5GLUtm: 5-glutamyl-10FTHF transport, mitochondrial | 10-formyltetrahydrofolate-[Glu](5) [mitochondria] -> 10-formyltetrahydrofolate-[Glu](5) [cytosol] | several | - | - | -
10FTHF6GLUtm: 6-glutamyl-10FTHF transport, mitochondrial | 10-formyltetrahydrofolate-[Glu](6) [mitochondria] -> 10-formyltetrahydrofolate-[Glu](6) [cytosol] | several | - | - | -
10FTHF7GLUtm: 7-glutamyl-10FTHF transport, mitochondrial | 10-formyltetrahydrofolate-[Glu](7) [mitochondria] -> 10-formyltetrahydrofolate-[Glu](7) [cytosol] | several | - | - | -
10FTHFtm: 10-Formyltetrahydrofolate mitochondrial transport via diffusion | 10-Formyltetrahydrofolate [cytosol] <-> 10-Formyltetrahydrofolate [mitochondria] | several | - | - | -
11DOCRTSLtm: 11-deoxycortisol intracellular transport | 11docrtsl c [cytosol] <-> 11docrtsl c [mitochondria] | several | - | - | -
11DOCRTSTRNtm: 11-deoxycorticosterone intracellular transport | 11-Deoxycorticosterone [cytosol] <-> 11-Deoxycorticosterone [mitochondria] | several | - | - | -
24_25DHVITD2tm: 24,25-Dihydroxyvitamin D2 transport from mitochondria | 24R,25-Dihyoxyvitamin D2 [mitochondria] -> 24R,25-Dihyoxyvitamin D2 [cytosol] | several | - | - | -
24_25DHVITD3tm: 24,25-Dihydroxyvitamin D3 transport from mitochondria | 24R,25-Dihydroxyvitamin D3 [mitochondria] -> 24R,25-Dihydroxyvitamin D3 [cytosol] | several | - | - | -
25HVITD2tm: 25-hydroxyvitamin D2 transport from mitochondria | 25-Hydroxyvitamin D2 [mitochondria] <-> 25-Hydroxyvitamin D2 [cytosol] | several | - | - | -
5THFtm: 5-glutamyl-THF transport,m mitochondrial | Pentaglutamyl folate (THF) [mitochondria] -> Pentaglutamyl folate (THF) [cytosol] | several | - | - | -
25HVITD3tm: 25-hydroxyvitamin D3 transport from mitochondria | 25-Hydroxyvitamin D3 [mitochondria] <-> 25-Hydroxyvitamin D3 [cytosol] | several | - | - | -
ASNtm: L-asparagine transport, mitochondrial | L-Asparagine [cytosol] -> L-Asparagine [mitochondria] | several | - | - | -
6DHFtm: 6-glutamyl-DHF transport,m mitochondrial | Haxglutamyl folate (DHF) [mitochondria] -> Haxglutamyl folate (DHF) [cytosol] | several | - | - | -
3AIB_Dtm: Transport of 3aib D into mitochondria | D-3-Amino-isobutanoate [cytosol] <-> D-3-Amino-isobutanoate [mitochondria] | several | - | - | -
3AIBtm: 3-amino-isobutyrate transport, mitochondrial | L-3-Amino-isobutanoate [mitochondria] -> L-3-Amino-isobutanoate [cytosol] | several | - | - | -
3MOBt2im: 3-methyl-2-oxobutanoate mitochondrial transport via proton symport | 3-Methyl-2-oxobutanoate [cytosol] + H+ [cytosol] <-> 3-Methyl-2-oxobutanoate [mitochondria] + H+ [mitochondria] | several | - | - | -
BALAtmr: Beta-alanine transport, mitochondria | Beta-Alanine [cytosol] <-> Beta-Alanine [mitochondria] | several | - | - | -
3MOPt2im: 3-Methyl-2-oxopentanoate mitochondrial transport via proton symport | (S)-3-Methyl-2-oxopentanoate [cytosol] + H+ [cytosol] <-> (S)-3-Methyl-2-oxopentanoate [mitochondria] + H+ [mitochondria] | several | - | - | -
BHBtm: (R)-3-Hydroxybutanoate mitochondrial transport via H+ symport | (R)-3-Hydroxybutanoate [cytosol] + H+ [cytosol] <-> (R)-3-Hydroxybutanoate [mitochondria] + H+ [mitochondria] | several | - | - | -
4ABUTtm: 4 aminobutanoate mitochondrial transport via diffusion | 4-Aminobutanoate [cytosol] <-> 4-Aminobutanoate [mitochondria] | several | - | - | -
C4tmc: Transport of bytyrylcarnitine into mitochondrial matrix | Butyryl carnitine [cytosol] -> Butyryl carnitine [mitochondria] | several | - | - | -
6THFtm: 6-glutamyl-THF transport,m mitochondrial | Hexaglutamyl folate (THF) [mitochondria] -> Hexaglutamyl folate (THF) [cytosol] | several | - | - | -
7DHFtm: 7-glutamyl-DHF transport,m mitochondrial | Heptaglutamyl folate (DHF) [mitochondria] -> Heptaglutamyl folate (DHF) [cytosol] | several | - | - | -
CDPDAGtm_cho: Intracellular transport | CDP-diacylglycerol(2-) [cytosol] <-> CDP-diacylglycerol(2-) [mitochondria] | several | - | - | -
7THFtm: 7-glutamyl-THF transport,m mitochondrial | Heptaglutamyl folate (THF) [mitochondria] -> Heptaglutamyl folate (THF) [cytosol] | several | - | - | -
CHLtm: Choline transport via diffusion (cytosol to mitochondria) | Choline [cytosol] <-> Choline [mitochondria] | several | - | - | -
DGSNtm: Deoyguanosine transport in mitochondria | Deoxyguanosine [cytosol] <-> Deoxyguanosine [mitochondria] | several | - | - | -
DGTPtm_cho: Transport of dGTP into mitochondria | DGTP [cytosol] -> DGTP [mitochondria] | several | - | - | -
AACTtm: Aminoacetone transport (mitochondrial) | Aminoacetone [mitochondria] -> Aminoacetone [cytosol] | several | - | - | -
DHAPtm: Dihydroxyacetone phosphate transport  mitochondrial | Dihydroxyacetone phosphate [mitochondria] -> Dihydroxyacetone phosphate [cytosol] | several | - | - | -
DHFtm: Dihydrofolate reversible mitochondrial transport | 7,8-Dihydrofolate [cytosol] <-> 7,8-Dihydrofolate [mitochondria] | several | - | - | -
CO2tm: CO2 transport  diffusion   mitochondrial | CO2 [cytosol] <-> CO2 [mitochondria] | several | - | - | -
ACALDtm: Acetaldehyde mitochondrial diffusion | Acetaldehyde [mitochondria] <-> Acetaldehyde [cytosol] | several | - | - | -
CRTSLtm: Cortisol intracellular transport | Crtsl c [cytosol] <-> Crtsl c [mitochondria] | several | - | - | -
CRTSTRNtm: Corticosterone intracellular transport | Corticosterone [cytosol] <-> Corticosterone [mitochondria] | several | - | - | -
DMGtm: Dimethylglycine transport via diffusion (cytosol to mitochondria) | N,N-Dimethylglycine [cytosol] <-> N,N-Dimethylglycine [mitochondria] | several | - | - | -
CYANtm: Cyanide transport via diffusion (mitochondrial) | Hydrogen cyanide [cytosol] <-> Hydrogen cyanide [mitochondria] | several | - | - | -
DTTPtm_cho: Transport of dTTP into mitochondria | DTTP [cytosol] -> DTTP [mitochondria] | several | - | - | -
DATPtm_cho: Transport of dATP into mitochondria | DATP [cytosol] -> DATP [mitochondria] | several | - | - | -
DCTPtm_cho: Transport of dCTP into mitochondria | DCTP [cytosol] -> DCTP [mitochondria] | several | - | - | -
DECDPtm: Lipid, flip-flop intracellular transport | All trans Decaprenyl diphosphate [cytosol] <-> All trans Decaprenyl diphosphate [mitochondria] | several | - | - | -
AHCYStm: S adenosyl L homocysteine reversible transport  mitochondrial | S-Adenosyl-L-homocysteine [cytosol] <-> S-Adenosyl-L-homocysteine [mitochondria] | several | - | - | -
ALDSTRNtm: Aldosterone intracellular transport | Aldstrn c [cytosol] <-> Aldstrn c [mitochondria] | several | - | - | -
AMETtm: S Adenosyl L methionine reversible transport  mitochondrial | S-Adenosyl-L-methionine [cytosol] <-> S-Adenosyl-L-methionine [mitochondria] | several | - | - | -
HMGCOAtm: Hydroxymethylglutaryl CoA reversible mitochondrial transport | Hydroxymethylglutaryl CoA [cytosol] <-> Hydroxymethylglutaryl CoA [mitochondria] | several | - | - | -
ILEtmi: Isoleucine transport from mitochondria to cytosol | L-Isoleucine [mitochondria] <-> L-Isoleucine [cytosol] | several | - | - | -
GLNtm: L-glutamine transport via electroneutral transporter | L-Glutamine [cytosol] -> L-Glutamine [mitochondria] | several | - | - | -
GLU5SAtmc: Glutamate semi-aldehyde transport, mitochondrial | L-Glutamate 5-semialdehyde [mitochondria] <-> L-Glutamate 5-semialdehyde [cytosol] | several | - | - | -
GLXtm: Glyoxylate transport, mitochondrial | Glyoxylate [cytosol] <-> Glyoxylate [mitochondria] | several | - | - | -
GLYBtm: Glycine betaine transport via diffusion (mitochondria to cytosol) | Glycine betaine [mitochondria] <-> Glycine betaine [cytosol] | several | - | - | -
GLYC3Ptm: Glycerol 3 phosphate shuttle | Glycerol 3-phosphate [cytosol] <-> Glycerol 3-phosphate [mitochondria] | several | - | - | -
GLYCtm: Glycerol transport | Glycerol [cytosol] <-> Glycerol [mitochondria] | several | - | - | -
LEUt5m: Leucine mitochondrial transport | L-Leucine [cytosol] <-> L-Leucine [mitochondria] | several | - | - | -
GLYtm: Glycine passive transport to mitochondria | Glycine [cytosol] <-> Glycine [mitochondria] | several | - | - | -
H2O2tm: Hydrogen peroxide transport via diffusion, mitochondria | Hydrogen peroxide [cytosol] <-> Hydrogen peroxide [mitochondria] | several | - | - | -
NACASPtm: N-acetyl-L-aspartate transport (mitochondria to cytosol) | N-Acetyl-L-aspartate [mitochondria] -> N-Acetyl-L-aspartate [cytosol] | several | - | - | -
PHEMEtm: Protoheme transport (mitochondria) | Protoheme C34H30FeN4O4 [mitochondria] <-> Protoheme C34H30FeN4O4 [cytosol] | several | - | - | -
PPAtm: Propanoate transport, mitochondria | Propionate (n-C3:0) [cytosol] -> Propionate (n-C3:0) [mitochondria] | several | - | - | -
PPItm: Diphopshate transporter, mitochondrial | Diphosphate [cytosol] <-> Diphosphate [mitochondria] | several | - | - | -
PRGNLONEtm: Pregnenolone intracellular transport | Prgnlone c [cytosol] <-> Prgnlone c [mitochondria] | several | - | - | -
O2Stm: Superoxide anion transport via diffusion (mitochondria) | Superoxide anion [cytosol] <-> Superoxide anion [mitochondria] | several | - | - | -
O2tm: O2 transport  diffusion | O2 [cytosol] <-> O2 [mitochondria] | several | - | - | -
PROtm: L proline transport  mitochondrial | L-Proline [cytosol] <-> L-Proline [mitochondria] | several | - | - | -
OCCOAtm: Octanoyl-CoA transport, diffusion | Octanoyl-CoA (n-C8:0CoA) [cytosol] -> Octanoyl-CoA (n-C8:0CoA) [mitochondria] | several | - | - | -
q10h2tc: Transport of ubiquinol into cytosol | Ubiquinol-10 [mitochondria] <-> Ubiquinol-10 [cytosol] | several | - | - | -
q10tm: Transport of ubiquinone into mitochondria | Ubiquinone-10 [cytosol] <-> Ubiquinone-10 [mitochondria] | several | - | - | -
FALDtm: Formaldehyde transport via diffusion (mitochondrial) | Formaldehyde [mitochondria] <-> Formaldehyde [cytosol] | several | - | - | -
FE2tm: Iron (II) transport | Fe2+ [cytosol] + H+ [cytosol] -> Fe2+ [mitochondria] + H+ [mitochondria] | several | - | - | -
FORtm: Formate mitochondrial transport | Formate [mitochondria] <-> Formate [cytosol] | several | - | - | -
r0801: Mitochondrial Carrier (MC) TCDB:2.A.29.21.1 | GDP [mitochondria] + GTP [cytosol] <-> GDP [cytosol] + GTP [mitochondria] | several | - | - | -
r0834: Mitochondrial Carrier (MC) TCDB:2.A.29.2.2 | Malonate; propanedioate [cytosol] + Phosphate [mitochondria] <-> Malonate; propanedioate [mitochondria] + Phosphate [cytosol] | several | - | - | -
r0835: Mitochondrial Carrier (MC) TCDB:2.A.29.2.2 | Malonate; propanedioate [cytosol] + Sulfate [mitochondria] <-> Malonate; propanedioate [mitochondria] + Sulfate [cytosol] | several | - | - | -
r0836: Mitochondrial Carrier (MC) TCDB:2.A.29.2.2 | Malonate; propanedioate [cytosol] + Sulfite [mitochondria] <-> Malonate; propanedioate [mitochondria] + Sulfite [cytosol] | several | - | - | -
FUMSO3tm: Fumarate:sulfite antiport, mitochondrial | Fumarate [cytosol] + Sulfite [mitochondria] <-> Fumarate [mitochondria] + Sulfite [cytosol] | several | - | Slc25a10 | -
FUMSO4tm: Fumarate:sulfate antiport, mitochondrial | Fumarate [cytosol] + Sulfate [mitochondria] <-> Fumarate [mitochondria] + Sulfate [cytosol] | several | - | Slc25a10 | -
FUMtm: Fumarate transport, mitochondrial | Fumarate [cytosol] + Phosphate [mitochondria] <-> Fumarate [mitochondria] + Phosphate [cytosol] | several | - | Slc25a10 | -
FUMTSULtm: Fumarate:thiosulfate antiport, mitochondrial | Fumarate [cytosol] + Thiosulfate [mitochondria] <-> Fumarate [mitochondria] + Thiosulfate [cytosol] | several | - | Slc25a10 | -
SUCFUMtm: Succinate fumarate transport  mitochondrial | Fumarate [mitochondria] + Succinate [cytosol] <-> Fumarate [cytosol] + Succinate [mitochondria] | several | - | - | -
r0822: Mitochondrial Carrier (MC) TCDB:2.A.29.2.2 | Fumarate [cytosol] + L-Malate [mitochondria] <-> Fumarate [mitochondria] + L-Malate [cytosol] | several | - | - | -
CITtam: Citrate transport  mitochondrial | Citrate [cytosol] + L-Malate [mitochondria] <-> Citrate [mitochondria] + L-Malate [cytosol] | several | - | Slc25a1 | -
CITtbm: Citrate transport  mitochondrial | Citrate [cytosol] + Phosphoenolpyruvate [mitochondria] <-> Citrate [mitochondria] + Phosphoenolpyruvate [cytosol] | several | - | Slc25a1 | -
r0915: Mitochondrial Carrier (MC) TCDB:2.A.29.7.2 | Citrate [cytosol] + Succinate [mitochondria] <-> Citrate [mitochondria] + Succinate [cytosol] | several | - | - | -
CITtcm: Citrate transport  mitochondrial | Citrate [cytosol] + Isocitrate [mitochondria] <-> Citrate [mitochondria] + Isocitrate [cytosol] | several | - | - | -
r2371: Mitochondrial Carrier (MC) TCDB:2.A.29.7.2 | Cis-aconitate(3-); (1Z)-prop-1-ene-1,2,3-tricarboxylat [cytosol] + Citrate [mitochondria] <-> Cis-aconitate(3-); (1Z)-prop-1-ene-1,2,3-tricarboxylat [mitochondria] + Citrate [cytosol] | several | - | - | -
r2372: Mitochondrial Carrier (MC) TCDB:2.A.29.7.2 | Cis-aconitate(3-); (1Z)-prop-1-ene-1,2,3-tricarboxylat [cytosol] + Isocitrate [mitochondria] <-> Cis-aconitate(3-); (1Z)-prop-1-ene-1,2,3-tricarboxylat [mitochondria] + Isocitrate [cytosol] | several | - | - | -
r2377: Mitochondrial Carrier (MC) TCDB:2.A.29.7.2 | Cis-aconitate(3-); (1Z)-prop-1-ene-1,2,3-tricarboxylat [mitochondria] + 2-Oxoglutarate [cytosol] <-> Cis-aconitate(3-); (1Z)-prop-1-ene-1,2,3-tricarboxylat [cytosol] + 2-Oxoglutarate [mitochondria] | several | - | - | -
r2378: Mitochondrial Carrier (MC) TCDB:2.A.29.7.2 | Cis-aconitate(3-); (1Z)-prop-1-ene-1,2,3-tricarboxylat [mitochondria] + Succinate [cytosol] <-> Cis-aconitate(3-); (1Z)-prop-1-ene-1,2,3-tricarboxylat [cytosol] + Succinate [mitochondria] | several | - | - | -
r2379: Mitochondrial Carrier (MC) TCDB:2.A.29.7.2 | Cis-aconitate(3-); (1Z)-prop-1-ene-1,2,3-tricarboxylat [mitochondria] + L-Malate [cytosol] <-> Cis-aconitate(3-); (1Z)-prop-1-ene-1,2,3-tricarboxylat [cytosol] + L-Malate [mitochondria] | several | - | - | -
r2380: Mitochondrial Carrier (MC) TCDB:2.A.29.7.2 | Cis-aconitate(3-); (1Z)-prop-1-ene-1,2,3-tricarboxylat [mitochondria] + Oxalate [cytosol] <-> Cis-aconitate(3-); (1Z)-prop-1-ene-1,2,3-tricarboxylat [cytosol] + Oxalate [mitochondria] | several | - | - | -
r2389: Mitochondrial Carrier (MC) TCDB:2.A.29.7.2 | Cis-aconitate(3-); (1Z)-prop-1-ene-1,2,3-tricarboxylat [cytosol] + 2-Oxoglutarate [mitochondria] + H+ [cytosol] -> Cis-aconitate(3-); (1Z)-prop-1-ene-1,2,3-tricarboxylat [mitochondria] + 2-Oxoglutarate [cytosol] + H+ [mitochondria] | several | - | - | -
r2394: Mitochondrial Carrier (MC) TCDB:2.A.29.7.2 | Cis-aconitate(3-); (1Z)-prop-1-ene-1,2,3-tricarboxylat [mitochondria] + Phosphoenolpyruvate [cytosol] <-> Cis-aconitate(3-); (1Z)-prop-1-ene-1,2,3-tricarboxylat [cytosol] + Phosphoenolpyruvate [mitochondria] | several | - | - | -
r2390: Mitochondrial Carrier (MC) TCDB:2.A.29.7.2 | Cis-aconitate(3-); (1Z)-prop-1-ene-1,2,3-tricarboxylat [cytosol] + H+ [cytosol] + Succinate [mitochondria] -> Cis-aconitate(3-); (1Z)-prop-1-ene-1,2,3-tricarboxylat [mitochondria] + H+ [mitochondria] + Succinate [cytosol] | several | - | - | -